Curated chemical-gene interactions, Comparative Toxicogenomics Database
Organism: Delphinapterus leucas

The compound binds to protein:
- AHR (PMID 20728228)

Compound: 2,3,7,8-tetrachlorodibenzofuran (MeSH C014211)
